Possible Homo sapiens genes, matched automatically to the figure's text: FOXA2, CER1, CHRD, HOXB1, MESP1
Possible Mus musculus genes, matched automatically to the figure's text: Foxa2, Cer1, Chrd, Hoxb1, Mesp1

Caption: . Schematic of Hematopoietic Development Depicting the Stages of Development Analyzed in This Study.
Paper: Wnt, Activin, and BMP Signaling Regulate Distinct Stages in the Developmental Pathway from Embryonic Stem Cells to Blood. M. Cristina Nostro, et al. Cell Stem Cell. ;2(1):60-71. PMC2533280, F1
Pathway figure: Wnt, Activin, and BMP Signaling Regulate Distinct Stages in the Developmental Pathway from Embryonic Stem Cells to Blood
